TRNA modification in Actinobacillus pleuropneumoniae serotype 7 (strain AP76)

Class: tRNA modification

Member: tRNA-cytidine(32) 2-sulfurtransferase, gene ttcA (APP7_1031), UniProt B3GXW8, EC 2.8.1.-
  cytidine(32) in tRNA + S-sulfanyl-L-cysteinyl-[cysteine desulfurase] + AH2 + ATP => 2-thiocytidine(32) in tRNA + L-cysteinyl-[cysteine desulfurase] + A + AMP + diphosphate + H(+) [RHEA:57048]
  Cofactors: Mg(2+), [4Fe-4S] cluster
  Location: Cytoplasm
  Function: Catalyzes the ATP-dependent 2-thiolation of cytidine in position 32 of tRNA, to form 2-thiocytidine (s(2)C32). The sulfur atoms are provided by the cysteine/cysteine desulfurase (IscS) system.
  Evidence for the pathway: by sequence model
